Reaction: H2O + O2 + Methylamine <-> NH3 + H2O2 + Formaldehyde (SABIO-RK)

Homo sapiens: primary-amine oxidase (EC 1.4.3.21), AOC2 (O75106). Source: The unique substrate specificity of human AOC2, a semicarbazide-sensitive amine oxidase (PMID 19588076).
  Methylamine + O2 + H2O => H2O2 + Formaldehyde + NH3; tissue lung; rate law Michaelis-Menten; recombinant; 37 °C; Km(Methylamine) 0.0017 ± 0.00071 M, Vmax/Km(Methylamine) 2.778e-07 l g^-1 s^-1, concentration(Methylamine) 0 to 0.01 M, Vmax 6.667e-10 ± 1.111e-10 mol s^-1 g^-1
Homo sapiens: primary-amine oxidase (EC 1.4.3.21), AOC3 (Q16853). Source: The unique substrate specificity of human AOC2, a semicarbazide-sensitive amine oxidase (PMID 19588076).
  O2 + Methylamine + H2O => NH3 + Formaldehyde + H2O2; tissue lung; rate law Michaelis-Menten; recombinant; 37 °C; Vmax/Km(Methylamine) 1.667e-05 l g^-1 s^-1, Vmax 1.083e-08 ± 2.111e-10 mol s^-1 g^-1, concentration(Methylamine) 0 to 0.01 M, Km(Methylamine) 0.00067 ± 4.5e-05 M
  O2 + H2O + Methylamine => H2O2 + Formaldehyde + NH3; tissue lung; rate law Michaelis-Menten; recombinant; 37 °C; Vmax/Km(Methylamine) 1.667e-05 l g^-1 s^-1, concentration(Methylamine) 0 to 0.01 M, Vmax 1.722e-08 ± 4.444e-10 mol s^-1 g^-1, Km(Methylamine) 0.00102 ± 9.2e-05 M
  H2O + Methylamine + O2 => Formaldehyde + H2O2 + NH3; tissue lung